Curated chemical-gene interactions, Comparative Toxicogenomics Database
Organism: Homo sapiens

The compound affects the expression of protein modified form:
- WWTR1 (PMID 24550007)

The compound results in increased stability of protein:
- WWTR1 (PMID 24550007)

Compound: IBS008738 (MeSH C000588695)
